Flagellum-specific ATP synthase (fliI, b1941, UniProt P52612)

Organism: Escherichia coli K-12 MG1655
EC: 7.1.2.2
Location: Cytoplasm (Potential)
General function: Involved in nucleotide binding
Specific function: Probable catalytic subunit of a protein translocase for flagellum-specific export, or a proton translocase involved in local circuits at the flagellum. May be involved in a specialized protein export pathway that proceeds without signal peptide cleavage

Reactions
ADP + Phosphate + 4 Hydrogen ion + Heme + Nickel(2+) + Iron chelate + Taurine + Molybdate + Magnesium + Fe3+ + Potassium + Polyamine + vitamin B12 + Sulfate + glycerol-3-phosphate + Phosphonate + D-Maltose <=> Adenosine triphosphate + 3 Hydrogen ion + Water (R00086; PMID 21988831)